Complex: BIK:BCL-w complex
Organism: Rattus norvegicus
Complex Portal accession: CPX-311
Also called: BIK-BCL2L2 complex

Binding of BCL2L2 inhibits the pro-apoptotic activity of BIK.

Properties: An intact BH3 motif is required for the pro-apoptotic activity of BIK. The BH1 and BH2 motifs of BCL2L2 form a hydrophobic groove which acts as a docking site for the BH3 domain of BIK.

Gene Ontology: Bcl-2 family protein complex (GO:0097136); regulation of apoptotic process (GO:0042981)

Components:
1. Bik (UniProt A6HT97)
2. Bcl2l2 (UniProt O88996)

Evidence: biological system reconstruction evidence based on orthology evidence used in manual assertion (ECO:0005544)